CellML model, repository Biosimulant/models: A new multi-scale simulation model of the circulation: from cells to system

Publication: PMID 16766356

This CellML model runs in both COR and PCEnv to produce simulation results which are very similar to those generated by the original model. Please note that the CellML model translation is based on both the mathematics in the published paper and also the author's original C code.
ABSTRACT: We developed a comprehensive cell model that simulates the sequential cellular events from membrane excitation to contraction in the human ventricle. By combining this ventricular cell model with a lumped circulation model, we examined how blood pressure dynamics in the ventricle and aorta are related to the cellular processes. To convert cell contraction into ventricular pressure using Laplace's law, we introduced a simple geometric model of a ventricle: one shaped like a thin-walled hemisphere. The force of contraction of a single cell induces tension in the hemispheric ventricular wall, which generates the ventricular and aortic pressures in the lumped circulation model. The time courses of the hemodynamic properties, as well as the volume-pressure trajectory of the left ventricle, were well reproduced. Our multi-scale cardiovascular model, which covers from cardiac cells to the circulatory system, simulates the typical characteristics of heart mechanics, such as the pressure-volume relationship, stroke volume and the effect of the increased maximum free calcium concentration on cardiovascular hemodynamics. To test the cell-circulation coupling characteristics of the model, we simulated the effects of a decrease in L-type calcium channel conductance (cell level) on left ventricular pressure (system level). The variation due to different pacing frequencies for myocyte excitation was also investigated to assess the effects of heart rate on cardiac cells and the circulatory system.
The original paper reference is cited below:
A new multi-scale simulation model of the circulation: from cells to system, Eun Bo Shim, Chae Hun Leem, Yasuyuki Abe, and Akinori Noma, 2006, Philosophical Transactions of the Royal Society, 364, 1483-1500. PubMed ID: 16766356.

Component stimulus_protocol_params
  values: stimPeriod = 1000 ms, stimDuration = 1 ms, stimCurrent = 100 uA per mmcu
Component additional_currents
  values: ICa_additional = 0 uA per mmsq, INa_additional = 0 uA per mmsq, JCaSR_additional = 0 mM per ms
  IK_additional = -Istim
Component default_parameters
  values: Am = 200 per mm, Cm = 0.01 uF per mmsq, Capacitance = 0.00185 uF per mmsq, temperature = 310 K, vC = 0.49, vSR = 0.1, g_Na = 0.14838 mS per mmsq, g_K1 = 0.05405 mS per mmsq, g_to = 0.00294 mS per mmsq, g_Kr = 0.00096 mS per mmsq, g_Ks = 0.00245 mS per mmsq, g_pK = 0.000146 mS per mmsq, g_bNa = 2.9e-06 mS per mmsq, g_bCa = 5.92e-06 mS per mmsq, p_KNa = 0.03, P_NaK = 0.01362 uA per mmsq, K_mNa = 40 mM, K_mK = 1 mM, g_CaL = 1.75e-06 mm per ms, Bufc = 0.104 mM, Kbufc = 0.001 mM, Bufsr = 10 mM, Kbufsr = 0.3 mM, Nao = 140 mM, Ko = 5.4 mM, Cao = 2 mM, V_leak = 8e-05 per ms, K_up = 0.00025 mM, Vmax_up = 0.000425 mM per ms, a_rel = 0.016464 mM per ms, b_rel = 0.25 mM, c_rel = 0.008232 mM per ms, tau_g = 2 ms, g_pCa = 0.00825 uA per mmsq, K_pCa = 0.0005 mM, k_NaCa = 10 uA per mmsq, K_mNai = 87.5 mM, K_mCa = 1.38 mM, k_sat = 0.1, gamma = 0.35, alpha = 2.5
Component default_initial_conditions
  values: V_initial = -86.2 mV, m_initial = 0, h_initial = 0.75, j_initial = 0.75, s_initial = 1, r_initial = 0, Xr1_initial = 0, Xr2_initial = 1, Xs_initial = 0, d_initial = 0, f_initial = 1, fCa_initial = 1, g_initial = 1, Nai_initial = 11.6 mM, Ki_initial = 138.3 mM, Cai_total_initial = 0.0064 mM, CaSR_total_initial = 4.2 mM
Component membrane_potential
  values: V = -86.2019 mV
  d(V)/dtime = (-Itotal) / Cm
Component total_membrane_current
  Itotal = ICa_additional + INa_additional + IK_additional + INa + IK1 + Ito + IKr + IKs + ICaL + INaCa + INaK + IbNa + IbCa + IpCa + IpK
Component K_flux
  K_flux = Am / (vC * F) * (IK_additional + IK1 + Ito + IKr + IKs + IpK - INaK * 2)
Component Na_flux
  Na_flux = Am / (vC * F) * (INa + INa_additional + IbNa + INaK * 3 + INaCa * 3)
Component Ca_flux
  Ca_flux = Am / (2 * vC * F) * (2 * INaCa - (ICa_additional + ICaL + IbCa + IpCa))
Component Ca_SR_flux
  Ca_SR_flux = Jleak + Jrel + JCaSR_additional - Jup
Component INa
  INa = g_Na * m^3 * h * j * (V - E_Na)
Component IK1
  IK1 = g_K1 * sqrt(Ko / 5.4) * K1_infinity * (V - E_K)
Component Ito
  Ito = g_to * r * s * (V - E_K)
Component IKr
  IKr = g_Kr * sqrt(Ko / 5.4) * Xr1 * Xr2 * (V - E_K)
Component IKs
  IKs = g_Ks * Xs^2 * (V - E_Ks)
Component INaK
  INaK = P_NaK * Ko * Nai / ((Ko + K_mK) * (Nai + K_mNa) * (1 + 0.1245 * exp((-0.1) * V * F / (R * T)) + 0.0353 * exp((-V) * F / (R * T))))
Component IpK
  IpK = g_pK * (V - E_K) / (1 + exp((25 - V) / 5.98))
Component IbNa
  IbNa = g_bNa * (V - E_Na)
Component ICaL
  ICaL = g_CaL * d * f * fCa * 4 * V * F^2 / (R * T) * (Cai * exp(2 * V * F / (R * T)) - 0.341 * Cao) / (exp(2 * V * F / (R * T)) - 1)
Component IpCa
  IpCa = g_pCa * Cai / (K_pCa + Cai)
Component INaCa
  INaCa = k_NaCa * (exp(gamma * V * F / (R * T)) * Nai^3 * Cao - exp((gamma - 1) * V * F / (R * T)) * Nao^3 * Cai * alpha) / ((K_mNai^3 + Nao^3) * (K_mCa + Cao) * (1 + k_sat * exp((gamma - 1) * V * F / (R * T))))
Component IbCa
  IbCa = g_bCa * (V - E_Ca)
Component ENa
  values: z = 1, R = 8314.47 gas constant, F = 96485 faradays constant
  reversal_potential = R * T / (z * F) * ln(extracellular_concentration / intracellular_concentration)
Component EK
  values: z = 1, R = 8314.47 gas constant, F = 96485 faradays constant
  reversal_potential = R * T / (z * F) * ln(extracellular_concentration / intracellular_concentration)
Component ECa
  values: z = 2, R = 8314.47 gas constant, F = 96485 faradays constant
  reversal_potential = R * T / (z * F) * ln(extracellular_concentration / intracellular_concentration)
Component EKs
  values: z = 1, multiplier_1 = 1, R = 8314.47 gas constant, F = 96485 faradays constant
  reversal_potential = R * T / (z * F) * ln((multiplier_1 * extracellular_concentration_1 + multiplier_2 * extracellular_concentration_2) / (multiplier_1 * intracellular_concentration_1 + multiplier_2 * intracellular_concentration_2))
Component Nai
  values: Nai = 10.9533 mM
  d(Nai)/dtime = -Na_flux
Component Ki
  values: Ki = 138.048 mM
  d(Ki)/dtime = -K_flux
Component Cai
  values: Cai_total = 0.00682343 mM, CaSR_total = 6.39862 mM
  aCai = -1
  bCai = Cai_total + Kbufc + Bufc
  cCai = (-Bufc) * Cai_total
  Cai_buf = (sqrt(bCai^2 - 4 * aCai * cCai) - bCai) / (2 * aCai)
  Cai = Cai_total - Cai_buf
  d(Cai_total)/dtime = Ca_flux + Ca_SR_flux
  aCaSR = -1
  bCaSR = CaSR_total + Kbufsr + Bufsr
  cCaSR = (-Bufsr) * CaSR_total
  CaSR_buf = (sqrt(bCaSR^2 - 4 * aCaSR * cCaSR) - bCaSR) / (2 * aCaSR)
  CaSR = CaSR_total - CaSR_buf
  d(CaSR_total)/dtime = vC / vSR * (-Ca_SR_flux)
Component Jleak
  Jleak = V_leak * (CaSR - Cai)
Component Jup
  Jup = Vmax_up / (1 + K_up^2 / Cai^2)
Component Jrel
  Jrel = (a_rel * CaSR^2 / (b_rel^2 + CaSR^2) + c_rel) * d * g
Component m_gate
  values: m = 0.00139497
  m_infinity = 1 / (1 + exp((-56.86 - V) / 9.03))^2
  alpha_m = 1 / (1 + exp((-60 - V) / 5))
  beta_m = 0.1 / (1 + exp((35 + V) / 5)) + 0.1 / (1 + exp((V - 50) / 200))
  tau_m = 1 * alpha_m * beta_m
  d(m)/dtime = (m_infinity - m) / tau_m
Component h_gate
  values: h = 0.770575
  h_infinity = 1 / (1 + exp((71.55 + V) / 7.43))^2
  alpha_h = {0.057 * exp((-(80 + V)) / 6.8) if V < -40; otherwise 0}
  beta_h = {2.7 * exp(0.079 * V) + 310000 * exp(0.3485 * V) if V < -40; otherwise 0.77 / (0.13 * (1 + exp((-(V + 10.66)) / 11.1)))}
  tau_h = 1 / (alpha_h + beta_h)
  d(h)/dtime = (h_infinity - h) / tau_h
Component j_gate
  values: j = 0.770443
  j_infinity = 1 / (1 + exp((71.55 + V) / 7.43))^2
  alpha_j = {((-25428) * exp(0.2444 * V) - 6.948e-06 * exp((-0.04391) * V)) * (V + 37.78) / (1 + exp(0.311 * (V + 79.23))) if V < -40; otherwise 0}
  beta_j = {0.02424 * exp((-0.01052) * V) / (1 + exp((-0.1378) * (V + 40.14))) if V < -40; otherwise 0.6 * exp(0.057 * V) / (1 + exp((-0.1) * (V + 32)))}
  tau_j = 1 / (alpha_j + beta_j)
  d(j)/dtime = (j_infinity - j) / tau_j
Component K1_gate
  K1_infinity = alpha_K1 / (alpha_K1 + beta_K1)
  alpha_K1 = 0.1 / (1 + exp(0.06 * (V - (E_K + 200))))
  beta_K1 = (3 * exp(0.0002 * (V - E_K + 100)) + exp(0.1 * (V - (E_K + 10)))) / (1 + exp((-0.5) * (V - E_K)))
Component r_gate
  values: r = 2.05519e-08
  d(r)/dtime = (r_infinity - r) / tau_r
  r_infinity = 1 / (1 + exp((20 - V) / 6))
  tau_r = 9.5 * exp((-(V + 40)^2) / 1800) + 0.8
Component s_gate
  values: s = 0.999998
  d(s)/dtime = (s_infinity - s) / tau_s
  s_infinity = 1 / (1 + exp((20 + V) / 5))
  tau_s = 85 * exp((-(V + 45)^2) / 320) + 5 / (1 + exp((V - 20) / 5)) + 3
Component Xr1_gate
  values: Xr1 = 0.000184456
  d(Xr1)/dtime = (Xr1_infinity - Xr1) / tau_Xr1
  Xr1_infinity = 1 / (1 + exp((-26 - V) / 7))
  alpha_Xr1 = 450 / (1 + exp((-45 - V) / 10))
  beta_Xr1 = 6 / (1 + exp((V + 30) / 11.5))
  tau_Xr1 = 1 * alpha_Xr1 * beta_Xr1
Component Xr2_gate
  values: Xr2 = 0.481278
  d(Xr2)/dtime = (Xr2_infinity - Xr2) / tau_Xr2
  Xr2_infinity = 1 / (1 + exp((88 + V) / 24))
  alpha_Xr2 = 3 / (1 + exp((-60 - V) / 20))
  beta_Xr2 = 1.12 / (1 + exp((V - 60) / 20))
  tau_Xr2 = 1 * alpha_Xr2 * beta_Xr2
Component Xs_gate
  values: Xs = 0.00301801
  d(Xs)/dtime = (Xs_infinity - Xs) / tau_Xs
  Xs_infinity = 1 / (1 + exp((-5 - V) / 14))
  alpha_Xs = 1100 / sqrt(1 + exp((-10 - V) / 6))
  beta_Xs = 1 / (1 + exp((V - 60) / 20))
  tau_Xs = 1 * alpha_Xs * beta_Xs
Component d_gate
  values: d = 1.98573e-05
  d_infinity = 1 / (1 + exp((-5 - V) / 7.5))
  alpha_d = 1.4 / (1 + exp((-35 - V) / 13)) + 0.25
  beta_d = 1.4 / (1 + exp((5 + V) / 5))
  gamma_d = 1 / (1 + exp((50 - V) / 20))
  tau_d = 1 * alpha_d * beta_d + gamma_d
  d(d)/dtime = (d_infinity - d) / tau_d
Component f_gate
  values: f = 0.999672
  f_infinity = 1 / (1 + exp((20 + V) / 7))
  tau_f = 1125 * exp((-(V + 27)^2) / 240) + 165 / (1 + exp((25 - V) / 10)) + 80
  d(f)/dtime = (f_infinity - f) / tau_f
Component fCa_gate
  values: fCa = 1.00603, tau_fCa = 2 ms
  fCa_infinity = (alpha_fCa + beta_fCa + gamma_fCa + 0.23) / 1.46
  alpha_fCa = 1 / (1 + (Cai / 0.000325)^8)
  beta_fCa = 0.1 / (1 + exp((Cai - 0.0005) / 0.0001))
  gamma_fCa = 0.2 / (1 + exp((Cai - 0.00075) / 0.0008))
  d(fCa)/dtime = {0 if fCa_infinity > fCa and V > -60; otherwise (fCa_infinity - fCa) / tau_fCa}
Component g_gate
  values: g = 0.999939
  g_infinity = {1 / (1 + Cai^6 / 0.00035^6) if Cai <= 0.00035; otherwise 1 / (1 + Cai^16 / 0.00035^16)}
  d(g)/dtime = {0 if g_infinity > g and V > -60; otherwise (g_infinity - g) / tau_g}
Component stimulus_protocol
  values: IstimStart = 100 ms, IstimEnd = 5e+06 ms, stimCurrent = 100 uA per mmcu, IstimPeriod = 1000 ms, IstimPulseDuration = 1 ms
  IStim = {stimCurrent / Am if time >= IstimStart and time <= IstimEnd and time - IstimStart - floor((time - IstimStart) / IstimPeriod) * IstimPeriod <= IstimPulseDuration; otherwise 0}
Component NL_model
  values: cTnCa = 0.0745119 millimolar, cTnCaCB = 0.0145019 millimolar, cTnCB = 0.00190549 millimolar, Y_1 = 39 per millimolar millisecond, Y_2 = 0.0039 per millisecond, Y_3 = 0.03 per millisecond, Y_4 = 0.12 per millisecond, Y_d = 0.027 ms, Z_1 = 0.03 per millisecond, Z_2 = 0.0039 per millisecond, Z_3 = 1560 per millimolar millisecond, OptiHSL = 1.17, xLLimitCB = 0.005, R = 20, SlidingR = 1.2 per ms, xInext = 1.13295, trpnbar = 0.07 millimolar, AForceCB = 1.8e+06 mN per mm2, xKcoeff = 140000 mN per mm2, Fmult = 0.8
  radiusLV = (3 * V_LV / 2 / pi)^(1 / 3)
  xHalfSL = 10000 * 2 * pi * radiusLV / 236550
  Tension = ForceExt * Fmult
  P_LV = 2 * Tension / radiusLV * 1000 / 133
  d(xInext)/dtime = SlidingR * (xHalfSL - xInext - xLLimitCB)
  cTn = 1 - cTnCa - cTnCaCB - cTnCB
  Q_b = Y_1 * Cai * cTn / 1 - Z_1 * cTnCa / 1
  cTnCaEff = cTnCa / exp(R * (xHalfSL - OptiHSL)^2)
  Q_a = Y_2 * cTnCaEff / 1 - Z_2 * cTnCaCB / 1
  Q_r = Y_3 * cTnCaCB / 1 - Z_3 * cTnCB * Cai / 1
  Q_d1 = Y_d * (SlidingR * (xHalfSL - xInext - xLLimitCB))^2 * cTnCaCB / 1
  Q_d = Y_4 * cTnCB / 1
  Q_d2 = Y_d * (SlidingR * (xHalfSL - xInext - xLLimitCB))^2 * cTnCB / 1
  cCaTropC = trpnbar * (Q_r + Q_d2 - Q_b) / 1
  d(cTnCa)/dtime = Q_b * 1 - Q_a * 1
  d(cTnCaCB)/dtime = Q_a * 1 - Q_r * 1 - Q_d1 * 1
  d(cTnCB)/dtime = Q_r * 1 - Q_d * 1 - Q_d2 * 1
  xhhh = xHalfSL - xInext
  cTRPN = (cTnCaCB + cTnCB) * trpnbar / 1
  xNewCBF = AForceCB * (cTnCaCB + cTnCB) * trpnbar / 1
  ForceP = {xKcoeff * (xHalfSL - 0.97)^5 if xHalfSL > 0.97; otherwise 30 * (xHalfSL - 0.97)}
  ForceB = xNewCBF * xhhh
  ForceExt = ForceP + ForceB
Component circulation
  values: R_A = 1000 resistance, R_AO = 60 resistance, R_V = 28 resistance, R_RO = 3 resistance, R_PA = 80 resistance, R_PV = 10 resistance, R_LO = 6 resistance, C_A = 3.5 capacitance, C_AO = 0.3 capacitance, C_V = 110 capacitance, C_PA = 4.3 capacitance, C_PV = 8.4 capacitance, V_A0 = 715 mL, V_V0 = 2750 mL, V_RV0 = 20 mL, V_PA0 = 90 mL, V_PV0 = 490 mL, V_LV0 = 20 mL, V_AO0 = 0 mL, Vs_LV = 144.688 mL, Vs_RV = -5851.58 mL, Vs_A = 435.463 mL, Vs_V = 5965.82 mL, Vs_PA = 356.532 mL, Vs_PV = 685.285 mL, Vs_AO = 37.4256 mL, EmaxLV = 2.95 elastance, EmaxRV = 1.75 elastance, kelv = 0.014 per mL, kerv = 0.011 per mL, P0lv = 1.5 mmHg, P0rv = 1.5 mmHg
  F_PV = {0 if (P_PV - P_LV) / R_PV < 0; otherwise (P_PV - P_LV) / R_PV}
  F_LO = {0 if (P_LV - P_AO) / R_LO < 0; otherwise (P_LV - P_AO) / R_LO}
  F_AO = (P_AO - P_A) / R_AO
  F_A = (P_A - P_V) / R_A
  F_V = {0 if (P_V - P_RV) / R_V < 0; otherwise (P_V - P_RV) / R_V}
  F_RO = {0 if (P_RV - P_PA) / R_V < 0; otherwise (P_RV - P_PA) / R_V}
  F_PA = (P_PA - P_PV) / R_PA
  d(Vs_LV)/dtime = F_PV - F_LO
  d(Vs_AO)/dtime = F_LO - F_AO
  d(Vs_A)/dtime = F_AO - F_A
  d(Vs_V)/dtime = F_A - F_V
  d(Vs_RV)/dtime = F_V - F_RO
  d(Vs_PA)/dtime = F_RO - F_PA
  d(Vs_PV)/dtime = F_PA - F_PV
  P_A = Vs_A / C_A
  P_AO = Vs_AO / C_AO
  P_V = Vs_V / C_V
  P_PA = Vs_PA / C_PA
  P_PV = Vs_PV / C_PV
  V_LV = Vs_LV + V_LV0
  V_A = Vs_A + V_A0
  V_AO = Vs_AO + V_AO0
  V_V = Vs_V + V_V0
  V_RV = Vs_RV + V_RV0
  V_PA = Vs_PA + V_PA0
  V_PV = Vs_PV + V_PV0
  lva = EmaxLV * (V_LV - Vs_LV)
  rva = EmaxRV * (V_RV - Vs_RV)
  lvb = P0lv * (exp(kelv * V_LV) - 1)
  rvb = P0rv * (exp(kerv * V_RV) - 1)
  P_RV = (P_LV - lvb) * rva / (lva - lvb) + (lva - P_LV) * rvb / (lva - lvb)